Possible Mus musculus genes, matched automatically to the figure's text: Hc, Tyw1, Tyw3, oh

Caption: Biosynthetic pathways for wyosine/wybutosine and derivatives. (A) The eukaryotic hydroxywybutosine (OHyW). (B) the proposed biosynthetic pathway of archaeal (specifically Crenarchaeota) wyosine (imG), also found in the cytoplasm of one eukaryote (Candida utilis) (). TAW1 and TAW3 are the archaeal homologs of eukaryotic TYW1 and TYW3. Eukaryotic TYW4 and TYW5 have never been found in Archaea. Most Euryarchaeota contain a TYW2 homolog that forms yW-86 derivatives. All steps other than hydroxylation of yW-72 via TYW5 require SAM ().
Paper: A common tRNA modification at an unusual location: the discovery of wyosine biosynthesis in mitochondria. Paul J. Sample, et al. Nucleic Acids Res. 2015 Apr 30;43(8):4262-4273. PMC4417183, F1
Pathway figure: Biosynthetic pathways for wyosine/wybutosine and derivatives
